Pathway: XMP biosynthesis via salvage pathway
Organism: Pseudomonas aeruginosa (strain ATCC 15692 / DSM 22644 / CIP 104116 / JCM 14847 / LMG 12228 / 1C / PRS 101 / PAO1)

Class: Purine metabolism

Sub-pathway: XMP from xanthine
Step 1 of 1: Xanthine phosphoribosyltransferase, gene xpt (PA5298), UniProt Q9HTQ6, EC 2.4.2.22
  XMP + diphosphate = xanthine + 5-phospho-alpha-D-ribose 1-diphosphate [RHEA:10800]
  Location: Cytoplasm
  Function: Converts the preformed base xanthine, a product of nucleic acid breakdown, to xanthosine 5'-monophosphate (XMP), so it can be reused for RNA or DNA synthesis.
  Evidence for the pathway: by sequence model
